# AIDS-related lymphoma

Organism: Homo sapiens
Source: PhosphoSitePlus disease-associated sites

Proteins with decreased modification (1):
- MYC (MYC proto-oncogene, bHLH transcription factor): T58-p decreased (primary effusion lymphoma); T58-p mutation of site; PMID 17310999, 10706881
